Kinetic measurements of one enzymatic reaction
Bacillus cereus: Acting on amino acids and derivatives (EC 5.1.1), BC_0371 (Q81IL5). Source: Prediction and assignment of function for a divergent N-succinyl amino acid racemase (PMID 17603539).
  forward direction; cofactor Mg2+; recombinant; pH 8, 25 °C; concentration(Mg2+) 0.01 M, kcat 0.1 s^-1, Km(L-Alanyl-D-arginine) 0.0019 M, kcat/Km(L-Alanyl-D-arginine) 53 M^-1 s^-1

Reaction: L-Alanyl-D-arginine <-> L-Alanyl-L-arginine (SABIO-RK)